MNXR154805: Transport of AspMetAsp, Extracellular

Reaction: PMF (MNXM01) [side 1] + Aspartyl-Methionyl-Aspartate (MNXM744655) [side 1] = PMF (MNXM01) [side 2] + Aspartyl-Methionyl-Aspartate (MNXM744655) [side 2]
Mass and charge balanced. Transport between compartments.
Compounds:
- PMF (MNXM01; mnx:PMF), H, charge 1, SMILES [H+]
- Aspartyl-Methionyl-Aspartate (MNXM744655; biggM:aspmetasp), C13H19N3O8S, charge -2, SMILES CSCC[C@H](NC(=O)[C@H](N)CC(=O)[O-])C(=O)N[C@H](CC(=O)[O-])C(=O)O

The same reaction in each source database:
- BiGG ASPMETASPt (Transport of AspMetAsp, Extracellular): H+ [cytosol] + Aspartyl-Methionyl-Aspartate [cytosol] = H+ [extracellular] + Aspartyl-Methionyl-Aspartate [extracellular]
- VMH ASPMETASPt: h [extracellular] + Aspartyl-Methionyl-Aspartate [extracellular] => h [cytosol] + Aspartyl-Methionyl-Aspartate [cytosol]
